Organism: Synechococcus elongatus PCC 7942
Source: SynelCyc 26.5

Reactions in order:
1. SasA histidine kinase + ATP => SasA-Phis + ADP
   no enzyme is linked to this step in the database
   follows step 2
2. SasA-Phis + RpaA response regulator => SasA histidine kinase + Rpa-Pasp
   no enzyme is linked to this step in the database

Genes (2): rpaA, sasA

The pathway described above is: SasA sensory histidine kinase

Identifier: PWY490-13
Pathway class: Signal transduction pathways
Evidence: experimental
References: PMID 16882723

Summary:
The sasA gene encodes a histidine kinase that, along with a response regulator encoded by rpaA, forms a two component regulatory system that helps maintain circadian control of gene expression [PMID 16882723].

Through physical association with the Kai oscillator, temporal information flows from the KaiC circadian clock protein to the SasA histidine kinase monomer. KaiC enhances the rate at which SasA autophosphorylates at its conserved histidine residue (although SasA does not influence KaiC autokinase activity) [PMID 16707582]. SasA is reported to transfer its phosphoryl group to the RpaA response regulator, which becomes activated. The target of RpaA is not yet known [PMID 17804240].
